Organism: Escherichia coli (strain K12)

Member: KHG/KDPG aldolase, gene eda (b1850), UniProt P0A955, EC 4.1.3.42, 4.1.2.14, 4.1.1.112
  2-dehydro-3-deoxy-6-phospho-D-gluconate = D-glyceraldehyde 3-phosphate + pyruvate [RHEA:17089] PMID:11342129, PMID:17962400, PMID:17981470
  (4S)-4-hydroxy-2-oxoglutarate = glyoxylate + pyruvate [RHEA:35639] PMID:1098660, PMID:4560498, PMID:1339418, PMID:7016177
  oxaloacetate + H(+) = pyruvate + CO2 [RHEA:15641] PMID:1339418, PMID:4560498
  Regulation: The formation of KHG is inhibited by halides and substrate analogs such as hydroxypyruvate, tartrate, oxalate or acetaldehyde (PubMed:7016177). KHG aldolase activity is also inhibited by bromopyruvate, which specifically esterifies Glu-45 (PubMed:1978721). Activity is partially inhibited by p-mercuriphenylsulfonate, iodoacetate and N-ethylmaleimide (PubMed:4560498).
  Location: Cytoplasm
  Function: Involved in the degradation of glucose via the Entner-Doudoroff pathway (PubMed:15659677, PubMed:1624451). Catalyzes the reversible, stereospecific retro-aldol cleavage of 2-keto-3-deoxy-6-phosphogluconate (KDPG) to pyruvate and D-glyceraldehyde-3-phosphate (PubMed:11342129, PubMed:17962400, PubMed:17981470). In vitro, can also catalyze the cleavage of 2-keto-4-hydroxy-4-(2'-pyridyl)butyrate (KHPB), 2-keto-3-deoxy-6-phosphogalactonate (KDPGal), and of the substrate analogs 2-keto-3-deoxy-gluconate (KDG) and 2-keto-4-hydroxyoctonate (KHO) (PubMed:17962400). Can accept some nucleophiles other than pyruvate, including 2-oxobutanoate, phenylpyruvate and fluorobutanoate (PubMed:17981470). In addition to its KDPG aldolase activity, catalyzes the reversible cleavage of 2-keto-4-hydroxyglutarate (KHG) to glyoxylate and pyruvate (PubMed:1098660, PubMed:1339418, PubMed:4560498, PubMed:7016177). The enzyme is stereoselective for the S-enantiomer of KHG (PubMed:1098660, PubMed:4560498). Cleavage of KHG could serve in tricarboxylic acid (TCA) cycle regulation or, when operating in the reverse direction, in the detoxification of glyoxylate (Probable). Finally, also shows a high level of oxaloacetate beta-decarboxylase activity (PubMed:1339418, PubMed:4560498). The enzyme could have several physiological roles and function as a stress response protein in addition to its role in the catabolism of sugar acids (PubMed:15659677).

Pathway: glyoxylate and dicarboxylate metabolism (carbohydrate metabolism) in Escherichia coli (strain K12).
